MNXR167931: reaction in the MetaNetX namespace

Reaction: 1-(9Z-octadecenoyl)-sn-glycerol (MNXM1370566) + ATP (MNXM3) = H(+) (MNXM1) + ADP (MNXM40333) + 1-(9Z-octadecenoyl)-sn-glycero-3-phosphate (MNXM734215)
Mass and charge balanced.
Compounds:
- 1-(9Z-octadecenoyl)-sn-glycerol (MNXM1370566; chebi:75757), C21H40O4, charge 0, SMILES CCCCCCCC/C=C\CCCCCCCC(=O)OC[C@@H](O)CO
- ATP (MNXM3; chebi:30616), C10H12N5O13P3, charge -4, SMILES NC1=NC=NC2=C1N=CN2[C@@H]1O[C@H](COP(=O)([O-])OP(=O)([O-])OP(=O)([O-])[O-])[C@@H](O)[C@H]1O
- H(+) (MNXM1; mnx:PROTON), H, charge 1, SMILES [H+]
- ADP (MNXM40333; chebi:456216), C10H12N5O10P2, charge -3, SMILES NC1=NC=NC2=C1N=CN2[C@@H]1O[C@H](COP(=O)([O-])OP(=O)([O-])[O-])[C@@H](O)[C@H]1O
- 1-(9Z-octadecenoyl)-sn-glycero-3-phosphate (MNXM734215; chebi:74544), C21H39O7P, charge -2, SMILES CCCCCCCC/C=C\CCCCCCCC(=O)OC[C@@H](O)COP(=O)([O-])[O-]

The same reaction in each source database:
- Rhea 41079: 1-(9Z-octadecenoyl)-sn-glycerol + ATP = 1-(9Z-octadecenoyl)-sn-glycero-3-phosphate + ADP + H(+)
